Signaling by Adrenomedullin mediated by ADM ligand activating CALCRL-RAMP2 receptor complex (Human)
GO-CAM causal activity model. Organism: Homo sapiens.
Gene products: ADCY6, ADM, CALCRL, GNAS, RAMP2

Activities:
1. hormone activity, enabled by ADM [direct assay: PMID 32296767]
   input: CALCRL [PMID 17916776]
   occurs in: extracellular region [PMID 12379507]
   part of: adrenomedullin receptor signaling pathway [PMID 32296767]
   directly positively regulates (+) step 3 (CALCRL adrenomedullin receptor activity) [direct assay: PMID 32296767]

2. coreceptor activity, enabled by RAMP2 [direct assay: PMID 17916776]
   input: CALCRL [PMID 17916776]
   occurs in: plasma membrane [PMID 9620797]
   part of: adrenomedullin receptor signaling pathway (transports or maintains localisation of CALCRL) [PMID 17916776]
   directly positively regulates (+) step 3 (CALCRL adrenomedullin receptor activity) [direct assay: PMID 17916776]

3. adrenomedullin receptor activity, enabled by CALCRL [direct assay: PMID 32296767, PMID 9620797]
   input: GNAS [PMID 32296767]
   occurs in: plasma membrane [PMID 9620797]
   part of: adenylate cyclase-activating G protein-coupled receptor signaling pathway (part of adrenomedullin receptor signaling pathway) [PMID 32296767]
   directly positively regulates (+) step 4 (GNAS G protein activity) [direct assay: PMID 37963465]

4. G protein activity, enabled by GNAS [direct assay: PMID 17110384]
   occurs in: cytoplasmic side of plasma membrane [PMID 12135370]
   part of: adenylate cyclase-activating G protein-coupled receptor signaling pathway [PMID 17110384]
   directly positively regulates (+) step 5 (ADCY6 adenylate cyclase activity) [direct assay: PMID 17110384]

5. adenylate cyclase activity, enabled by ADCY6 [direct assay: PMID 17916776, PMID 23842570]
   output: 3',5'-cyclic AMP [PMID 17916776, PMID 23842570]
   part of: adenylate cyclase-activating G protein-coupled receptor signaling pathway [PMID 17110384]